Possible Homo sapiens genes, matched automatically to the figure's text: TRAF2, EIF2A, TRB, ATF4, ATF3, BCL2
Possible Mus musculus genes, matched automatically to the figure's text: Traf2, Eif2a, Atf4, Atf3, Bcl2

Caption: IRE1α- and PERK-mediated cell death pathways. During endoplasmic reticulum (ER) stress, inositol-requiring protein 1α (IRE1α) forms a hetero-oligomeric complex with TNF receptor-associated factor 2 (TRAF2) () and apoptosis signal-regulating kinase 1 (ASK1) () and then recruits the protein kinase JNK, leading to the activation of JNK (). The IRE1α-TRAF2 complex recruits IκB kinase (IKK), which phosphorylates inhibitor of κB (IκB), leading to the degradation of IκB and the nuclear translocation of nuclear factor κ-light-chain-enhancer of activated B cells (NF-κB) (). IRE1α also modulates the activation of other “alarm genes,” such as p38 and ERK (), possibly by the binding of the Src homology (SH) 2/3 -containing adaptor proteins Nck and TRAF2, respectively. Furthermore, several proapoptotic (i.e., BAX/BAK, AIP1, and maybe PTP-1B) or antiapoptotic proteins (i.e., BI-1) interact with IRE1α, regulating its activation state (–). Thus, the formation of a macromolecular signaling complex of IRE1α with several proapoptotic proteins can generate apoptotic signals and establish an apoptotic environment. In addition, the endoribonuclease activity of IRE1α, aside from specific cleavage of Xbp1 mRNA, degrades ER-targeted mRNAs that can decrease cellular functions, such as proinsulin synthesis in β-cells. In contrast to the adaptive response by the PERK-phosphorylated eIF2α-ATF4 pathway, this pathway also contributes to stress-induced cell death by ATF4-mediated induction of proapoptotic genes, including CHOP, ATF3, and GADD34 (). The induced transcription factor CHOP contributes to increased expression of the proapoptotic factors, such as death receptor 5 (DR5) (), tribbles-related protein 3 (Trb3) (), and binding to microtubule (Bim) (), and it can suppress B cell lymphoma 2 (Bcl2) expression. Bim is also activated through protein phosphatase 2A-mediated dephosphorylation, which prevents its ubiquitination and proteasomal degradation (). PERK-mediated translational attenuation upregulates NF-κB-dependent transcription because IκB has a shorter half-life than NF-κB, so NF-κB is released to translocate to the nucleus (). Recovery from translational repression is mediated by eIF2α dephosphorylation by the two regulatory subunits of protein phosphatase 1 (PP1), GADD34 and CReP (constitutive repressor of eIF2α phosphorylation) (). GADD34 is induced transcriptionally during ER stress by ATF4, whereas CreP is a constitutive activator of PP1. The premature dephosphorylation of eIF2α by the GADD34-PP1 complex restores translation of general mRNAs, which may be detrimental if the ER protein-folding defect is not resolved.
Paper: Endoplasmic Reticulum Stress and Type 2 Diabetes. Sung Hoon Back, et al. Annu Rev Biochem. ;81:767-793. PMC3684428, F2
Pathway figure: IRE1Alpha- and PERK-mediated cell death pathways
